Regulon: PurR regulon
Species: Salmonella typhimurium LT2
Database: RegPrecise 3
Biological process: Purine metabolism
Effector: Hypoxanthine; Guanine
Regulator family: LacI
Regulator locus tag: STM1430
Regulog: PurR - Enterobacteriales
Regulator type: Transcription factor
Regulation mode: repressor
Size: 36 genes in 26 operons
Method: comparative genomics reconstruction; positions are relative to the first gene's start codon

Regulated operons:
Operon purH-purD
  Site: GCGCAAACGTTTTCGT at -123 (score 5.8)
  purH (STM4176): phosphoribosylaminoimidazolecarboxamide formyltransferase / IMP cyclohydrolase
  purD (STM4175): phosphoribosylamine--glycine ligase
Operon prs
  Site: AAGAAAACGTTTTCGC at -474 (score 5)
  prs (STM1780): ribose-phosphate pyrophosphokinase
Operon purR
  Sites: AGGCAAACGTTTACCT at -58 (score 5.4); GGGCAAACGTTTCCAC at 28 (score 4.3)
  purR (STM1430): purine nucleotide synthesis repressor
Operon cvpA-purF
  Site: ACGCAAACGTTTTCTT at -72 (score 5.9)
  cvpA (STM2363): membrane protein required for colicin V production
  purF (STM2362): amidophosphoribosyltransferase
Operon xanP
  Sites: TCGCAATCGTTTGCTT at -68 (score 4.9); GCGCAACCGGTTGCGC at 30 (score 4.9)
  xanP (STM3747): xanthine/uracil permease, NCS2 family
Operon purE-purK
  Site: ACGCAACCGTTTTCCT at -87 (score 5.5)
  purE (STM0534): phosphoribosylaminoimidazole carboxylase catalytic subunit
  purK (STM0533): phosphoribosylaminoimidazole carboxylase ATPase subunit
Operon purA
  Site: AAGCAAACGGTGATTT at -22 (score 4.8)
  purA (STM4366): adenylosuccinate synthetase
Operon purM-purN
  Site: TCGCAAACGTTTGCTT at -63 (score 5.1)
  purM (STM2499.S): phosphoribosylformylglycinamidine cyclo-ligase
  purN (STM2500): phosphoribosylglycinamide formyltransferase 1
Operon yjcD
  Sites: ACGATAACGTTTGCGC at -271 (score 4.1); AGCTAAACGTTTGCTT at -128 (score 3.9)
  yjcD (STM4268): putative xanthine/uracil permease
Operon purT
  Site: ACGCAAACGTTTTCGT at -51 (score 6)
  purT (STM1883): phosphoribosylglycinamide formyltransferase 2
Operon purL
  Site: ACGCAAACGGTTTCGT at -90 (score 5.9)
  purL (STM2565): phosphoribosylformylglycinamidine synthase
Operon guaB-guaA
  Site: ATGCAACCGATTACGT at -68 (score 5.3)
  guaB (STM2511): inosine-5'-monophosphate dehydrogenase
  guaA (STM2510): GMP synthase
Operon purC
  Site: ACGCAAACGTGTGCGT at -131 (score 5)
  purC (STM2487): phosphoribosylaminoimidazole-succinocarboxamidesynthase
Operon yhhQ
  Site: AGGTTAACGATTGCGT at -108 (score 3.7)
  yhhQ (STM3579): conserved inner membrane protein
Operon serA
  Site: GCGCAAACGTTCATAT at -102 (score 4.2)
  serA (STM3062): D-3-phosphoglycerate dehydrogenase
Operon carA-carB
  Site: GCGCAAGCGTTTTCTA at -236 (score 5.1)
  carA (STM0066): carbamoyl-phosphate synthase small subunit
  carB (STM0067): carbamoyl-phosphate synthase large subunit
Operon pyrD
  Site: AGGAAAACGATTGCTA at -101 (score 4)
  pyrD (STM1058): dihydroorotate dehydrogenase
Operon pyrC
  Site: ACGAAAACGTTTCCGC at -65 (score 4.6)
  pyrC (STM1163): dihydroorotase
Operon codB-codA
  Site: ACGAAAACGTTTGCTT at -74 (score 4.8)
  codB (STM3333): cytosine permease
  codA (STM3334): cytosine deaminase
Operon glyA
  Site: AGGTAATCGTTTGCGT at -132 (score 4.5)
  glyA (STM2555): serine/glycine hydroxymethyltransferase
Operon purB
  Site: ACGCAAACGGTTACCT at 184 (score 5.5)
  purB (STM1232): adenylosuccinate lyase
Operon folD-ybcJ
  Site: ACACAAACGTTAACTG at -89 (score 4.3)
  folD (STM0542): 5,10-methylene-tetrahydrofolate dehydrogenase
  ybcJ (STM0541): hypothetical protein
Operon tsx
  Sites: GCGCAAACGTGAACGC at -166 (score 4.4); ACGCAATCGATTACGT at -154 (score 5.6)
  tsx (STM0413): nucleoside-specific channel-forming protein
Operon purP
  Site: ACGCAATCGTTGCCGT at -118 (score 4.9)
  purP (STM3851.S): high affinity adenine permease
Operon ydiJ
  Site: ACGCAAACGATTAAGC at -100 (score 5)
  ydiJ (STM1365): predicted FAD-linked oxidoreductase
Operon gcvT-gcvH-gcvP
  Site: AAGAGAACGTTTGCGT at -108 (score 4)
  gcvT (STM3055): Glycine cleavage system, aminomethyltransferase (EC 2.1.2.10)
  gcvH (STM3054): Glycine cleavage system, aminomethyl moiety carrier protein
  gcvP (STM3053): Glycine cleavage system, glycine decarboxylating dehydrogenase (EC 1.4.4.2)
